MNXR138831: Sphingomyelin deacylase

Reaction: sphing-4-enine-phosphocholine + Rtotal c = Sphingomyelin (homo sapiens) + H2O
Not balanced or not checked.
Compounds:
- sphing-4-enine-phosphocholine (MNXM1104253; chebi:58906), C23H50N2O5P, charge 1, SMILES CCCCCCCCCCCCC/C=C/[C@@H](O)[C@@H]([NH3+])COP(=O)([O-])OCC[N+](C)(C)C
- Rtotal c (MNXM739608; biggM:Rtotal), CO2*, charge -1, SMILES [*]C(=O)[O-]
- Sphingomyelin (homo sapiens) (MNXM5930; biggM:sphmyln_hs), C28H60N3O6P, charge 2, SMILES CCCCCCCCCCCCC/C=C/[C@@H](O)[C@H](COP(=O)(O)OCC[N+](C)(C)C)NC(=O)C[N+](C)(C)C
- H2O (WATER; mnx:WATER), H2O, charge 0, SMILES [H]O[H]

The same reaction in each source database:
- BiGG SPHMDAc (Sphingomyelin deacylase): Rtotal c + Sphingosylphosphorylcholine (homo sapiens) = H2O H2O + Sphingomyelin (homo sapiens)
